# (Gal)8 (GlcNAc)10 (LFuc)1 (Man)3
KEGG glycan G11850

[Properties]
* Mass: 3979.7
* Composition: (Gal)8 (GlcNAc)10 (LFuc)1 (Man)3

[Cross-references]
* CCSD
* GlyTouCan: G20426LM
* JCGGDB: JCGG-STR015715
